Reaction: UDP (MNXM1102128) + Cyproheptadine beta-D-glucuronide (MNXM167500) = UDP-alpha-D-glucuronate (MNXM1104890) + H(+) (MNXM1) + cyproheptadine (MNXM48283)
Mass and charge balanced.
Compounds:
- UDP (MNXM1102128; chebi:58223), C9H11N2O12P2, charge -3, SMILES O=C1C=CN([C@@H]2O[C@H](COP(=O)([O-])OP(=O)([O-])[O-])[C@@H](O)[C@H]2O)C(=O)N1
- Cyproheptadine beta-D-glucuronide (MNXM167500; sabiorkM:26660), C27H30NO6, charge 1, SMILES C[N+]1([C@@H]2O[C@H](C(=O)O)[C@@H](O)[C@H](O)[C@H]2O)CCC(=C2C3=CC=CC=C3C=CC3=CC=CC=C32)CC1
- UDP-alpha-D-glucuronate (MNXM1104890; chebi:58052), C15H19N2O18P2, charge -3, SMILES O=C1C=CN([C@@H]2O[C@H](COP(=O)([O-])OP(=O)([O-])O[C@H]3O[C@H](C(=O)[O-])[C@@H](O)[C@H](O)[C@H]3O)[C@@H](O)[C@H]2O)C(=O)N1
- H(+) (MNXM1; mnx:PROTON), H, charge 1, SMILES [H+]
- cyproheptadine (MNXM48283; chebi:4046), C21H21N, charge 0, SMILES CN1CCC(=C2C3=C(C=CC=C3)C=CC3=C2C=CC=C3)CC1

The same reaction in each source database:
- SABIO-RK: UDPglucuronate + Cyproheptadine = UDP + Cyproheptadine beta-D-glucuronide

Names: glucuronosyltransferase
EC numbers: 2.4.1.17 (glucuronosyltransferase)
Source identifiers: SABIO-RK 11533
MetaNetX MNXR130576
